Reaction: 1-octadec-9-12-dienoyl-sn-glycerol 3-phosphate (MNXM147683) + CoA (MNXM727276) = sn-glycerol 3-phosphate (MNXM66) + (9Z,12Z)-octadecadienoyl-CoA (MNXM735506)
Not balanced or not checked.
Compounds:
- 1-octadec-9-12-dienoyl-sn-glycerol 3-phosphate (MNXM147683; biggM:1odec912eg3p)
- CoA (MNXM727276; chebi:57287), C21H32N7O16P3S, charge -4, SMILES CC(C)(COP(=O)([O-])OP(=O)([O-])OC[C@H]1O[C@@H](N2C=NC3=C2N=CN=C3N)[C@H](O)[C@@H]1OP(=O)([O-])[O-])[C@@H](O)C(=O)NCCC(=O)NCCS
- sn-glycerol 3-phosphate (MNXM66; chebi:57597), C3H7O6P, charge -2, SMILES O=P([O-])([O-])OC[C@H](O)CO
- (9Z,12Z)-octadecadienoyl-CoA (MNXM735506; chebi:57383), C39H62N7O17P3S, charge -4, SMILES CCCCC/C=C\C/C=C\CCCCCCCC(=O)SCCNC(=O)CCNC(=O)[C@H](O)C(C)(C)COP(=O)([O-])OP(=O)([O-])OC[C@H]1O[C@@H](N2C=NC3=C2N=CN=C3N)[C@H](O)[C@@H]1OP(=O)([O-])[O-]

The same reaction in each source database:
- BiGG: Coenzyme A + 1-octadec-9-12-dienoyl-sn-glycerol 3-phosphate = Glycerol 3-phosphate + Linoleic coenzyme A

Names: Glycerol-3-phosphate: acyl-coa acyltransferase C18:2(9Z,12Z)

Source identifiers: BiGG G3PAT182_9_12_c
MetaNetX MNXR157496
